MNXR170253: reaction in the MetaNetX namespace

Reaction: N-(octadecanoyl)-sphing-4-enine-1-phosphocholine + H2O = N-octadecanoylsphing-4-enine + H(+) + phosphocholine
Mass and charge balanced.

The same reaction in each source database:
- Rhea 54284: N-(octadecanoyl)-sphing-4-enine-1-phosphocholine + H2O = N-octadecanoylsphing-4-enine + phosphocholine + H(+)
